Complex: CBF3 complex
Organism: Saccharomyces cerevisiae S288C
Complex Portal accession: CPX-1898
Also called: centromere DNA-binding protein complex CBF3; CBF3A-CBF3B-CBF3C-SKP1 complex
Assembly: Heterohexamer

Binds to the CDEIII DNA element, conserved between all yeast chromosomes, early in kinetochore assembly and acts as the the primary determinant of assembly. Binding of the CBF3 complex and presence of the unique N-terminal tails of the two CSE4 (P36012) molecules in the nucleosome could cooperate to induce a sharp bending of the centromeric DNA, thus creating a C-loop structure in which the CSE4 nucleosome is proximal to the plus end of the kinetochore. Alternatively, CSE4-nucleosomes are part of the highly phased array of nucleosomes on either side of the CEN-sequence, while CFB3 occupies CDEIII and additional Ndc10 molecules occupy the CDEII sites to form an extended binding platform. microtubule

Properties: In the presence of cen3 DNA,a dimeric CBF3−cen3 complex in which two CBF3 complexes, bridged by a central CBF2 dimer, are bound to a single cen3 DNA duplex

Gene Ontology: CBF3 complex (GO:0031518); centromeric DNA binding (GO:0019237); kinetochore assembly (GO:0051382); kinetochore (GO:0000776)

Components:
1. CBF2 (Centromere DNA-binding protein complex CBF3 subunit A, UniProt P32504), 2 copies
2. CTF13 (Centromere DNA-binding protein complex CBF3 subunit C, UniProt P35203), 1 copy
3. CEP3 (Centromere DNA-binding protein complex CBF3 subunit B, UniProt P40969), 2 copies
4. SKP1 (Suppressor of kinetochore protein 1, UniProt P52286), 1 copy

PDB structures: 6gyu, 6F07
EMDB maps: EMD-0097
Evidence: physical interaction evidence used in manual assertion (ECO:0000353); intact:EBI-21452579
References: PMID 14570580, PMID 30478265